Thiamin Metabolism in Sinorhizobium meliloti 1021
Subsystem of OptFlux repository model iHZ565, a genome-scale metabolic model of Sinorhizobium meliloti 1021. It holds 7 reactions and 7 genes.

1. thiazole phosphate synthesis (THZPSN)
   ATP + L-Cysteine + 1-deoxy-D-xylulose 5-phosphate + L-Tyrosine → 4-Hydroxy-benzyl alcohol + 4-Methyl-5-(2-phosphoethyl)-thiazole + L-Alanine + AMP + CO2 + H+ + H2O + Diphosphate  (cytosol)
   Genes: SM_b20617

2. hiamine-phosphate diphosphorylase (TMPPP), EC 2.5.1.3
   2-Methyl-4-amino-5-hydroxymethylpyrimidine diphosphate + 4-Methyl-5-(2-phosphoethyl)-thiazole + H+ → Diphosphate + Thiamin monophosphate  (cytosol)
   Genes: (SM_b20618) or (SMc03996)

3. thiamine-phosphate kinase (THPK), EC 2.7.4.16
   ATP + Thiamin monophosphate → ADP + Thiamine diphosphate  (cytosol)
   Genes: SMa0028

4. thiamin pyrophosphatase (TDP), EC 3.6.1.15
   H2O + Thiamine diphosphate → H+ + Phosphate + Thiamin monophosphate  (cytosol)
   Genes: SMc01146

5. 4-amino-5-hydroxymethyl-2-methylpyrimidine synthetase (AHMMPS)
   5-amino-1-(5-phospho-D-ribosyl)imidazole + 2 H+ → 4-Amino-5-hydroxymethyl-2-methylpyrimidine + Glycolaldehyde + Phosphate  (cytosol)
   Genes: SM_b20615

6. hydroxymethylpyrimidine kinase (ATP) (HMPK1), EC 2.7.1.49
   4-Amino-5-hydroxymethyl-2-methylpyrimidine + ATP → 4-Amino-2-methyl-5-phosphomethylpyrimidine + ADP + H+  (cytosol)
   Genes: SM_b20962

7. phosphomethylpyrimidine kinase (PMPK), EC 2.7.4.7
   4-Amino-2-methyl-5-phosphomethylpyrimidine + ATP → 2-Methyl-4-amino-5-hydroxymethylpyrimidine diphosphate + ADP  (cytosol)
   Genes: SM_b20962

Genes: SMa0028, SM_b20618, SMc03996, SM_b20962, SMc01146, SM_b20617, SM_b20615